EC 1.3.2.3: L-galactonolactone dehydrogenase (BRENDA) (part 2 of 2)
Reaction: L-galactono-1,4-lactone + 2 ferricytochrome c = L-ascorbate + 2 ferrocytochrome c + 2 H+

Imai, T.; Niwa, M.; Ban, Y.; Hirai, M.; Oba, K.; Moriguchi, T. Importance of the L-galactonolactone pool for enhancing the ascorbate content revealed by L-galactonolactone dehydrogenase-overexpressing tobacco plants (2009), Plant Cell Tissue Organ Cult., 96, 105-112.
Organisms: Ipomoea batatas
Natural substrates and products: L-galactono-1,4-lactone + cytochrome c -> L-ascorbate + reduced cytochrome c; incubation of leaf discs in a L-galactonolactone solution leads to a rapid 2 to 3fold increase in the L-ascorbate content in both GLDH-transformed and non-transformed plants in the same manner
Cofactors: cytochrome c
Specific activity: 0.0245-0.0513 µmol/min/mg (root mitochondria of transformed transgenic tobacco lines, pH not specified in the publication, temperature not specified in the publication)
Function: metabolism (GLDH catalyzes the last step of L-ascorbate, AsA, biosynthesis in plants, but the upstream genes in the AsA biosynthetic pathway are responsible for enhancing the AsA content in plants, regulation, overview)
Localisation: mitochondrion
Source tissue: leaf; root
Cloning: cDNA encoding GLDH, subcloning in Escherichia coli strain HB101, and functional expression in transgenic Nicotiana tabacum leaves and roots via Agrobacterium tumefaciens LBA4404-mediated transformation under control of the CaMV 35S promoter. Despite the elevated GLDH activity, the L-ascorbate content in the leaves does not change in all lines, but increases 6-10fold in the roots of transgenic plants, overview
Names used: GalL dehydrogenase; GLDH; L-galactono-1,4-lactone dehydrogenase

Liu, Y.; Yu, L.; Wang, R. Level of ascorbic acid in transgenic rice for l-galactono-1,4-lactone dehydrogenase overexpressing or suppressed is associated with plant growth and seed set (2011), Acta Physiol. Plant., 33, 1353-1363.
Organisms: Oryza sativa
Inhibitors (-): menthofuran
Function: malfunction (a change in ascorbic acid content caused by silencing or overexpressing GLDH, respectively, in rice plants leads to a changed plant growth and seed set)
Cloning: GLDH sense and antisense are transformed into rice callus by Agrobacterium-mediated infection (strain EHA105)
Names used: GLDH; L-galactono-1,4-lactone dehydrogenase

Liu, W.; An, H.; Yang, M. Overexpression of Rosa roxburghii L-galactono-1,4-lactone dehydrogenase in tobacco plant enhances ascorbate accumulation and abiotic stress tolerance (2013), Acta Physiol. Plant., 35, 1617-1624.
Organisms: Rosa roxburghii
Protein: GalLDH (Q6DUK5)
Substrates and products: L-galactono-1,4-lactone + 2 ferricytochrome c -> L-ascorbate + 2 ferrocytochrome c + 2 H+
Function: malfunction (transgenic tobacco plants overexpressing GalLDH show an enhanced GalLDH transcript levels, GalLDH activities, and L-ascorbic acid accumulation as compared to wild-type plants. Abiotic stress tolerance is enhanced in transgenic plants compared to wild-type plants)
Temperature optimum: 25 °C (assay at)
Cloning: expressed in tobacco plants by Agrobacterium-mediated transformation under CaMV 35S constitutive promoter
Names used: L-galactono-1,4-lactone dehydrogenase; RrGalLDH

Hervas, M.; Bashir, Q.; Leferink, N.G.; Ferreira, P.; Moreno-Beltran, B.; Westphal, A.H.; Diaz-Moreno, I.; Medina, M.; de la Rosa, M.A.; Ubbink, M.; Navarro, J.A.; van Berkel, W.J. Communication between (L)-galactono-1,4-lactone dehydrogenase and cytochrome c (2013), FEBS J., 280, 1830-1840.
Organisms: Arabidopsis thaliana
Substrates and products: a kinetic and thermodynamic study of the GALDH-cytochrome c interaction and electron-transfer reactions by using laser-flash photolysis and stopped-flow kinetic analysis as well as isothermal titration calorimetry (ITC) and NMR spectroscopy are performed. Results show a transient, highly dynamic GALDH- cytochrome c interaction, similar for all partner redox states
Names used: GALDH; L-galactono-1,4-lactone dehydrogenase

Schertl, P.; Sunderhaus, S.; Klodmann, J.; Grozeff, G.E.; Bartoli, C.G.; Braun, H.P. L-galactono-1,4-lactone dehydrogenase (GLDH) forms part of three subcomplexes of mitochondrial complex I in Arabidopsis thaliana (2012), J. Biol. Chem., 287, 14412-14419.
Organisms: Arabidopsis thaliana
Substrates and products: L-galactono-1,4-lactone + 2 ferricytochrome c -> L-ascorbate + 2 ferrocytochrome c + 2 H+
Localisation: mitochondrion
Subunits: GLDH forms part of the 850-kDa complex I and part of a rotein complexes of 470 and 420 kDa
Molecular weight: 58000 Da (SDS-PAGE, monomeric form of GLDH); 420000 Da (three distinct GLDH containing protein complexes of 850, 470, and 420 kDa are discovered using a newly developed in gel GLDH activity assay and immunoblotting. Subunits of the novel 470 and 420 kDa complexes are identified by mass spectrometry. Like the 850-kDa complex, they also include complex I subunits); 470000 Da (three distinct GLDH containing protein complexes of 850, 470, and 420 kDa are discovered using a newly developed in gel GLDH activity assay and immunoblotting. Subunits of the novel 470 and 420 kDa complexes are identified by mass spectrometry. Like the 850-kDa complex, they also include complex I subunits); 850000 Da (three distinct GLDH containing protein complexes of 850, 470, and 420 kDa are discovered using a newly developed in gel GLDH activity assay and immunoblotting. The 850-kDa complex represents the known smaller version of mitochondrial complex I. GLDH is shown to be attached to the membrane arm of the 850-kDa complex I)
pH optimum: 8.8 (assay at)
Names used: GLDH; L-galactono-1,4-lactone dehydrogenase

Liu, Y.; Yu, L.; Tong, J.; Ding, J.; Wang, R.; Lu, Y.; Xiao, L. Tiller number is altered in the ascorbic acid-deficient rice suppressed for L-galactono-1,4-lactone dehydrogenase (2013), J. Plant Physiol., 170, 389-396.
Organisms: Oryza sativa
Inhibitors (-): menthofuran
Function: malfunction (GLDH-suppressed transgenic rices, GI-1 and GI-2, which have constitutively low (between 30% and 50%) leaf ascorbic acid content compared with the wild-type plants, exhibit a significantly reduced tiller number)
Names used: GLDH; L-galactono-1,4-lactone dehydrogenase

Guo, X.; Liu, R.; Fu, X.; Sun, X.; Tang, K. Over-expression of L-galactono-gamma-lactone dehydrogenase increases vitamin C, total phenolics and antioxidant activity in lettuce through bio-fortification (2013), Plant Cell Tissue Organ Cult., 114, 225-236.
Organisms: Oryza sativa
Function: malfunction (overexpression of L-galactono-gamma-lactone dehydrogenase increases vitamin C, total phenolics and antioxidant activity in lettuce through bio-fortification)
Cloning: overexpressed in lettuce Agrobacterium-mediated transformation
Names used: GLDH; L-galactono-1,4-lactone dehydrogenase

Zsigmond, L.; Tomasskovics, B.; Deak, V.; Rigo, G.; Szabados, L.; Banhegyi, G.; Szarka, A. Enhanced activity of galactono-1,4-lactone dehydrogenase and ascorbate-glutathione cycle in mitochondria from complex III deficient Arabidopsis (2011), Plant Physiol. Biochem., 49, 809-815.
Organisms: Arabidopsis thaliana
Substrates and products: L-galactono-1,4-lactone + 2 ferricytochrome c -> L-ascorbate + 2 ferrocytochrome c + 2 H+
Specific activity: Arabidopsis ppr40-1 mutant which presents a strongly reduced electron flow through complex III, shows a higher activity of GLDH
Expression: relative mRNA expression levels of galactono-1,4-lactone dehydrogenase shows no difference between wild type and ppr40-1 mutant plants
Localisation: mitochondrion
pH optimum: 7.2 (assay at)
Names used: GLDH; L-galactono-1,4-lactone dehydrogenase

Yu, L.; Liu, Y.; Lu, L.; Zhang, Q.; Chen, Y.; Zhou, L.; Chen, H.; Peng, C. Ascorbic acid deficiency leads to increased grain chalkiness in transgenic rice for suppressed of L-GalLDH (2017), J. Plant Physiol., 211, 13-26 .
Organisms: Oryza sativa Japonica Group
Protein: GLDH2 (Q2QXY1), GLDH1 (Q2RAP0) (GLDH2 (Q2QXY1): cv. Zhonghua 11; GLDH1 (Q2RAP0): cv. Zhonghua 11)
Natural substrates and products: L-galactono-1,4-lactone + 4 ferricytochrome c -> L-dehydroascorbate + 4 ferrocytochrome c + 4 H+ (overall reaction)
Cofactors: cytochrome c
Function: malfunction (ascorbic acid deficiency in L-GalLDH-suppressed transgenic rice, GI-1 and GI-2, which have constitutively low (between 30% and 50%) leaf and grain ascorbic acid content compared with the wild-type, leads to increased grain chalkiness in the transgenic rice. Deficiency of ascorbic acid also results in a higher lipid peroxidation and H2O2 content, accompanied by a lower hydroxyl radical scavenging rate, total antioxidant capacity and photosynthetic ability. Changes of the enzyme activities and gene transcript abundances related to starch synthesis are also observed in GI-1 and GI-2 grains. Phenotypes, detailed overview); physiological function (L-galactono-1,4-lactone dehydrogenase catalyzes the ultimate step of ascorbic acid biosynthesis in higher plants. L-GalLDH is attached to complex I of the mitochondrial electron transport chain, which uses L-galactono-1,4-lactone as an electron donor to reduce cytochrome c between complexes III and IV, while l-GalLis converted into ascorbic acid. Role of L-GalLDH in the control of cell, organ, and plant growth); physiological function (L-galactono-1,4-lactone dehydrogenase catalyzes the ultimate step of ascorbic acid biosynthesis in higher plants. L-GalLDH is attached to complex I of the mitochondrial electron transport chain,which uses L-galactono-1,4-lactone as an electron donor to reduce cytochrome c between complexes III and IV, while l-GalLis converted into ascorbic acid. Role of L-GalLDH in the control of cell, organ, and plant growth)
Localisation: mitochondrion (L-GalLDH is attached to complex I of the mitochondrial electron transport chain)
Source tissue: kernel; leaf; seed
Variants: significant differences in grain chalkiness degree are observed between mutant GI and WT. GI-1 kernels display an increased (25.78%) grain chalkiness degree, as well as GI-2 kernels (16.33%), but wild-type kernels display 9.37%. In addition, the GI-1 and GI-2 grains show a lower starch content when compared with wild-type , which is decreased to 51.06% and 82.64% of the wild-type level, respectively. Similarly, significant lower amylose content is also observed in GI-1 and GI-2 grains (3.08% and 3.90%) when compared with wild-type (5.12%). As chalkiness may be affected by grain size, grain length, grain width, and grain length-to-width ratio (GLWR) of GI, and wild-type are measured, with the results showing that no significant difference between GI-1, GI-2 and wild-type in grain length, grain width, or GLWR is observed. Phenotypes, overview; significant differences in grain chalkiness degree are observed between mutant GI and WT. GI-1 kernels display an increased (25.78%) grain chalkiness degree, as well as GI-2 kernels (16.33%), but wild-type kernels display 9.37%. In addition, the GI-1 and GI-2 grains show a lower starch content when compared with wild-type, which is decreased to 51.06% and 82.64% of the wild-type level, respectively. Similarly, significant lower amylose content is also observed in GI-1 and GI-2 grains (3.08% and 3.90%) when compared with wild-type (5.12%). As chalkiness may be affected by grain size, grain length, grain width, and grain length-to-width ratio (GLWR) of GI, and wild-type are measured, with the results showing that no significant difference between GI-1, GI-2 and wild-type in grain length, grain width, or GLWR is observed. Phenotypes, overview
pH optimum: 7.4 (assay at)
Temperature optimum: 2 °C (assay at)
Cloning: gene L-GalLDH1, quantitative real-time PCR isozyme expression analysis; gene L-GalLDH2, quantitative real-time PCR isozyme expression analysis
Names used: L-galactono-1,4-lactone dehydrogenase; L-GalLDH; L-GalLDH1; L-GalLDH2

Landi, M.; Fambrini, M.; Basile, A.; Salvini, M.; Guidi, L.; Pugliesi, C. Overexpression of L-galactono-1,4-lactone dehydrogenase (L-GalLDH) gene correlates with increased ascorbate concentration and reduced browning in leaves of Lactuca sativa L. after cutting (2015), Plant Cell Tissue Organ Cult., 123, 109-120 .
Organisms: Lactuca sativa
Protein: GLDH (W6N8V9) (cv. Iceberg)
Natural substrates and products: L-galactono-1,4-lactone + 4 ferricytochrome c -> L-dehydroascorbate + 4 ferrocytochrome c + 4 H+ (overall reaction)
Cofactors: cytochrome c; FAD (a putative N-terminal FAD-binding domain localizes between residues 128 and 264, wherein is located a motif 157VGSGLSP163 common to L-GalLDHs characterized from plants)
Function: metabolism (L-galactono-1,4-lactone dehydrogenase is one of the enzymes of the Smirnoff-Wheeler's branch of ascorbic acid biosynthetic pathway, overview)
Localisation: mitochondrion (the enzyme contains a mitochondrial targeting sequence)
Source tissue: leaf
Subunits: x * 69200, about, preprotein, sequence calculation, x * 57200, mature protein, sequence calculation
pI: 6.68 (sequence calculation, mature protein); 8.68 (sequence calculation, preprotein)
Cloning: gene GLDH, DNA and amino acid sequence determination and analysis, phylogenetic analysis, recombinant 19fold overexpression in Lactuca sativa under the control of the pea plastocyanin promoter and via Agrobacterium tumefcáciens strain LBA4404 mediated transformation, semi-quantitative and quantitative real-time RT-PCR enzyme expression analysis. Transformation experiments in lettuce with gene under the control of the CaMV 35S promoter fails
Names used: L-galactono-1,4-lactone dehydrogenase; L-GalLDH; LsL-GalLDH

Li, B.; Yang, Y.; Yu, C.; Li, S.; Chen, J.; Liu, X.; Qin, H.; Wang, D. Partial suppression of L-galactono-1,4-lactone dehydrogenase causes significant reduction in leaf water loss through decreasing stomatal aperture size in Arabidopsis (2014), Plant Growth Regul., 72, 171-179 .
Organisms: Arabidopsis thaliana, Arabidopsis thaliana Col-0
Protein: GLDH (Q9SU56) [Arabidopsis thaliana, Arabidopsis thaliana Col-0]
Natural substrates and products: L-galactono-1,4-lactone + 4 ferricytochrome c -> L-dehydroascorbate + 4 ferrocytochrome c + 4 H+ (overall reaction) [Arabidopsis thaliana, Arabidopsis thaliana Col-0]
Cofactors: cytochrome c [Arabidopsis thaliana]; FAD [Arabidopsis thaliana]
Function: malfunction (homozygous Arabidopsis thaliana mutant gldhRNAi3-11 plants show approximately 40% of the GLDH activity of wild-type controls and are viable under standard laboratory conditions. Mutant gldhRNAi3-11 plants show about 20% decrease in the contents of reduced ascorbic acid and total ascorbic acid. Partial suppression of GLDH activity confers significant reduction in leaf water loss through decreasing stomatal aperture size in Arabidopsis thaliana, phenotype, overview) [Arabidopsis thaliana]
Localisation: mitochondrion [Arabidopsis thaliana]
Source tissue: rosette leaf [Arabidopsis thaliana]
Variants: homozygous Arabidopsis thaliana mutant (gldhRNAi3-11) plants with approximately 40% of the GLDH activity of wild-type controls are developed by RNA interference (three genotypes), and are viable under standard laboratory conditions. Mutant gldhRNAi3-11 plants show about 20% decrease in the contents of reduced ascorbic acid and total ascorbic acid. Partial suppression of GLDH activity in RNAi lines confers significant reduction in leaf water loss through decreasing stomatal aperture size in Arabidopsis thaliana, phenotype, overview [Arabidopsis thaliana]
pH optimum: 8 (assay at) [Arabidopsis thaliana]
Cloning: gene GLDH, quantitative real-time RT-PCR enzyme expression analysis [Arabidopsis thaliana]
Names used: GLDH [Arabidopsis thaliana]; L-galactono-1,4-lactone dehydrogenase [Arabidopsis thaliana]

Schimmeyer, J.; Bock, R.; Meyer, E.H. L-Galactono-1,4-lactone dehydrogenase is an assembly factor of the membrane arm of mitochondrial complex I in Arabidopsis (2016), Plant Mol. Biol., 90, 117-126 .
Organisms: Arabidopsis thaliana, Arabidopsis thaliana Col-0
Protein: GLDH (Q9SU56) [Arabidopsis thaliana, Arabidopsis thaliana Col-0]
Natural substrates and products: L-galactono-1,4-lactone + 4 ferricytochrome c -> L-dehydroascorbate + 4 ferrocytochrome c + 4 H+ (overall reaction) [Arabidopsis thaliana, Arabidopsis thaliana Col-0]
Cofactors: cytochrome c [Arabidopsis thaliana]; FAD [Arabidopsis thaliana]
Function: malfunction (analysis of the vtc2-1 mutant shows that complex I assembly is not affected in this mutant, while it is affected in the mutant ndufs4 of NADH dehydrogenase [ubiquinone] iron-sulfur protein 4 of Arabidopsis thaliana Col-0, in ndufs4, complex I is not assembled and GLDH is not present in any intermediate larger than 450 kDa. This suggests that the 450 kDa intermediate is a precursor of complex I. Very low amounts of complex I and other assembly intermediates in the gldh mutant, suggesting that the assembly of complex I is not completely arrested, but it is severely impaired in the absence of GLDH) [Arabidopsis thaliana]; metabolism (the enzyme catalyzes the last step of ascorbate synthesis by oxidising L-galactone-1,4-lactone to ascorbate and transferring two electrons to cytochrome c) [Arabidopsis thaliana]; physiological function (the enzyme can play two distinct roles during complex I assembly. First, it can play a structural or stabilizing role for specific assembly intermediates. Second, it can indirectly be essential through providing the ascorbate that might be required during the assembly process. Enzyme GLDH is not required for the early stages of complex I assembly, but it is important for at least one step of the assembly process (transition from the 200 kDa intermediate to the 400 kDa intermediate), it is associated with some assembly intermediates, but it is absent from the mature complex) [Arabidopsis thaliana]
Localisation: mitochondrial inner membrane (GLDH behaves as an integral protein of the inner membrane facing the intermembrane space) [Arabidopsis thaliana]; in a mutant ndufs4 of NADH dehydrogenase [ubiquinone] iron-sulfur protein 4 of Arabidopsis thaliana Col-0, the enzyme is located in the 400 and 450 kDa carbonic anhydrase-containing complexes accumulating in the ndufs4 mutant [Arabidopsis thaliana]
Variants: analysis of the vtc2-1 mutant shows that complex I assembly is not affected in this mutant, while it is affected in the mutant ndufs4 of NADH dehydrogenase [ubiquinone] iron-sulfur protein 4 of Arabidopsis thaliana Col-0, the enzyme is located in the 400 and 450 kDa carbonic anhydrase-containing complexes accumulating in the ndufs4 mutant. Very low amounts of complex I and other assembly intermediates in the gldh mutant, suggesting that the assembly of complex I is not completely arrested, but it is severely impaired in the absence of GLDH [Arabidopsis thaliana]
Names used: GLDH [Arabidopsis thaliana]; L-galactono-1,4-lactone dehydrogenase [Arabidopsis thaliana]

Rodriguez-Ruiz, M.; Mateos, R.M.; Codesido, V.; Corpas, F.J.; Palma, J.M. Characterization of the galactono-1,4-lactone dehydrogenase from pepper fruits and its modulation in the ascorbate biosynthesis. Role of nitric oxide (2017), Redox Biol., 12, 171-181 .
Organisms: Capsicum annuum
Protein: GLDH1 (Q6QD76)
Natural substrates and products: L-galactono-1,4-lactone + 4 ferricytochrome c -> L-dehydroascorbate + 4 ferrocytochrome c + 4 H+ (overall reaction)
Cofactors: cytochrome c; FAD
Inhibitors (-): glutathione (the enzyme activity is inhibited by 60% by reduced glutathione (GSH)); incubation of pepper crude extracts with increasing concentrations of SIN-1, a peroxynitrite donor, does not modify GalLDH activity significantly. Similarly, S-nitrosoglutathione, GSNO, an NO donor, does not affect the enzyme activity either
Function: physiological function (GalLDH is a key modulation point of the physiology of pepper plants. GalLDH might have a pivotal role which allows the interaction with several neighboring respiratory oxidases. GalLDH is an unstable protein, and this contributes to maintain and even increase the ascorbate levels, it has also an important role during development and fruit ripening. Respiration can control ascorbate synthesis in plants and for its optimum biosynthesis is necessary an electron flux through the complex I of the mitochondrial electron transport chain. In vitro experiments on GalLDH activity in the presence of GSH show, the ascorbate levels in pepper fruits also depend on the redox chemical surrounding of the GalLDH, since this enzyme activity is inhibited by GSH)
Expression: up-regulated (expression of the GalLDH gene is drastically induced about 13fold after the incubation with nitric monooxide)
Localisation: mitochondrion (GalLDH from pepper fruits is attached to the mitochondrial membrane through, at least, a very short transmembrane domain of 20 amino acids, with the rest of the protein structure being peripheral)
Source tissue: flower (very high enzyme expression but very low enzyme activity); fruit (green and red fruits); leaf (high enzyme expression but low enzyme activity); GalLDH activity occurs in fruits, leaves, flowers, and stems, with higher values obtained in fruits and stem. No significant differences are detected between green and red fruits; stem
Subunits: x * 62200, about, sequence calculation
pH optimum: 8.4 (assay at)
Temperature optimum: 25 °C (assay at)
pI: 6.4 (sequence calculation)
Cloning: gene GLDH1, DNA and amino acid sequence determination and analysis, quantitative real-time PCR enzyme expression analysis
Names used: galactono-1,4-lactone dehydrogenase; GalLDH; GLDH1; L-galactono-1,4-lactone dehydrogenase

Zhang, J.; Li, B.; Yang, Y.; Mu, P.; Qian, W.; Dong, L.; Zhang, K.; Liu, X.; Qin, H.; Ling, H.; Wang, D. A novel allele of L-galactono-1,4-lactone dehydrogenase is associated with enhanced drought tolerance through affecting stomatal aperture in common wheat (2016), Sci.Rep., 6, 30177 .
Organisms: Triticum aestivum
Protein: LOC123103035 (A0A1B1X3I2), LOC123111215 (W5FJN8), LOC123120310 (W5FUB4) (LOC123103035 (A0A1B1X3I2): var. Xiaoyan 54, CS, and NT; LOC123111215 (W5FJN8): var. Xiaoyan 54, CS, and NT; LOC123120310 (W5FUB4): var. Xiaoyan 54, CS, and NT)
Natural substrates and products: L-galactono-1,4-lactone + 4 ferricytochrome c -> L-dehydroascorbate + 4 ferrocytochrome c + 4 H+ (overall reaction)
Cofactors: cytochrome c; FAD
KM: 0.061 mM for L-galactono-1,4-lactone (recombinant wild-type TaGLDH-A1a variant, pH 8.0, temperature not specified in the publication); 0.181 mM for L-galactono-1,4-lactone (recombinant mutant TaGLDH-A1b variant, pH 8.0, temperature not specified in the publication)
Function: malfunction (decreasing TaGLDH expression in wheat significantly reduces GLDH activity and ascorbic acid content, but in the leaf tissues undergoing TaGLDH silencing, the reductions of total and reduced ascorbic acid contents are considerably below the decreases in TaGLDH expression and GLDH activity. Association of the mutant TaGLDH-A1b variant with enhanced tolerance to water deficiency stress, overview); physiological function (in higher plants, L-galactono-1,4-lactone dehydrogenase (GLDH) plays important roles in ascorbic acid biosynthesis and assembly of respiration complex I. GLDH is essential for the final steps of biosynthesis of ascorbic acid, a vital and abundant antioxidant, through the D-mannose/L-galactose pathway. GLDH activities are required for the normal growth and development of plant cells and organs and their efficient response to adverse environmental factors. The enzyme is important for regulation of water stress via the ascorbic acid level in guard cells, because H2O2 accumulation in the guard cells is vital for stomata closing, and ascorbic acid, being the most abundant water-soluble antioxidant in plant cells, plays a critical role in regulating cellular level of H2O2)
Expression: up-regulated (exogenous application of L-galactono-1,4-lactone can substantially stimulate ascorbic acid biosynthesis in plant tissues)
Localisation: mitochondrion (the enzyme contains a putative mitochondrial targeting signal peptide)
Source tissue: leaf; enzyme expression pattern, overview; root (low enzyme expression); seedling; spikelet (young and mature); stem (low enzyme expression); stoma
Variants: mutant variant TaGLDHA1b differs from wild-type allele TaGLDH-A1a by an in-frame deletion of three nucleotides. TaGLDHA1b is biochemically less active than TaGLDH-A1a, and the total GLDH activity levels are generally lower in the cultivars carrying TaGLDH-A1b relative to those with TaGLDH-A1a. Mutant TaGLDHA1b cultivars show stronger water deficiency tolerance than TaGLDH-A1a cultivars, and TaGLDH-A1b co-segregate with decreased leaf water loss in a F2 population. TaGLDH-A1b cultivars generally exhibit smaller leaf stomatal aperture than TaGLDH-A1a varieties in control or water deficiency environments
Subunits: x * 66100, about, preprotein with putative mitochondrial targeting signal peptide, sequence calculation, x * 57500, about, mature protein without putative mitochondrial targeting signal peptide, sequence calculation
pH optimum: 8 (assay at)
Cloning: gene GDH-A1, from the nulli-tetrasomic lines of CS, chromosome 5A, exon and intron structure among TaGLDH-A1, -B1 and -D1 homologues, sequence comparisons, recombinant ectopic expression in transgenic Nicotiana benthamiana using the viral vector based on pea early browning virus (PEBV), the GLDH homologue confers increased GLDH activity when ectopically expressed in tobacco, quantitative and semi-quantitative RT-PCR expression analysis, functional recombinant expression of GFP-tagged enzyme from BSMV:GFP virus in seedlings; gene GDH-B1, from the nulli-tetrasomic lines of CS, chromosome 5B, exon and intron structure among TaGLDH-A1, -B1 and -D1 homologues, sequence comparisons, recombinant ectopic expression in transgenic Nicotiana benthamiana using the viral vector based on pea early browning virus (PEBV), the GLDH homologue confers increased GLDH activity when ectopically expressed in tobacco, quantitative and semi-quantitative RT-PCR expression analysis, functional recombinant expression of GFP-tagged enzyme from BSMV:GFP virus in seedlings; gene GDH-D1, from the nulli-tetrasomic lines of CS, chromosome 5D, exon and intron structure among TaGLDH-A1, -B1 and -D1 homologues, sequence comparisons, recombinant ectopic expression in transgenic Nicotiana benthamiana using the viral vector based on pea early browning virus (PEBV), the GLDH homologue confers increased GLDH activity when ectopically expressed in tobacco, quantitative and semi-quantitative RT-PCR expression analysis, functional recombinant expression of GFP-tagged enzyme from BSMV:GFP virus in seedlings
Names used: GLDH; GLDH-A1; GLDH-B1; GLDH-D1; L-galactono-1,4-lactone dehydrogenase

Zhou, H.; Milne, R.; Ma, X.; Song, Y.; Fang, J.; Sun, H.; Zha, H. Characterization of a L-gulono-1,4-lactone oxidase like protein in the floral nectar of Mucuna sempervirens, fabaceae (2018), Front. Plant Sci., 9, 1109 .
Organisms: Mucuna sempervirens
Natural substrates and products: L-galactono-1,4-lactone + 2 ferricytochrome c -> L-ascorbate + 2 ferrocytochrome c + 2 H+
Source tissue: flower; leaf; root; stem
Names used: GLDH; L-galactono-1,4-lactone dehydrogenase

Zheng, X.; Zhang, X.; Wang, Y.; Cai, M.; Li, M.; Zhang, T.; Peng, C. Identification of a GLDH-overexpressing arabidopsis mutant and its responses to high-light stress (2019), Photosynthetica, 57, 332-341 .
Organisms: Arabidopsis thaliana
Protein: ecotype Columbia
Natural substrates and products: L-galactono-1,4-lactone + 2 ferricytochrome c -> L-ascorbate + 2 ferrocytochrome c + 2 H+
Function: physiological function (the chlorophyll fluorescence parameters are significantly higher in enzyme-overexpressing mutants than that in wild type after 14 day high light. The degradation of photosynthetic pigment in wild type is more severe than that in the mutant. GLDH-236OE accumulates more ascorbate, anthocyanins, flavonoids, and phenolics, while wild type accumulates more reactive oxygen species during high light)
Source tissue: leaf
Variants: GLDH-236OE (homozygote mutant with enzyme overexpression)
Names used: GLDH; L-galactono-1,4-lactone dehydrogenase